Candidate Homo sapiens genes, from OCR of the figure and alias matching: EPO, TIMP1, EPX, CRK, MAPK14, MAPK1, AIMP2, GRAP2, AHSA1, POLDIP2, MAPK11, MAPK12, MAPK13, AKT1, AKT2, AKT3, NFKB1, TNF, IL1A, IL1B, CXCL8

Caption: Antiinflammatory mechanisms of tissue-protective molecules. The antiinflammatory mechanism of EPOR-βcR activation is associated with (a) the activation of the phosphoinositide 3-kinase (PI3K)-Akt signaling pathway, which leads to the inhibition of the activation of GSK-3β, which subsequently suppresses NF-κB activity leading to reduced expression of the NF-κB–driven gene transcription of proinflammatory mediators; (b) in parallel inhibition of the MAPK-p38 signaling pathway, which subsequently suppresses the production of proinflammatory mediators; and (c) the activation of the PI3K-Akt signaling pathway, which leads to increased activation of eNOS, resulting in an enhanced formation of NO.
Paper: Delayed Administration of Pyroglutamate Helix B Surface Peptide (pHBSP), a Novel Nonerythropoietic Analog of Erythropoietin, Attenuates Acute Kidney Injury. Nimesh S A Patel, et al. Mol Med. 2012;18(1):719-727. PMC3388125, F5
Pathway figure: Antiinflammatory mechanisms of tissue-protective molecules
